Relations of Homo sapiens LRP1-AS in Comparative Toxicogenomics Database, through Pathway Commons

LRP1-AS is affected by S-(1,2-dichlorovinyl)-L-cysteine [PMID 35811015]; lipopolysaccharide [PMID 35811015].